UDP-glucose:NAD+ 6-oxidoreductase
KEGG reaction R00286

Equation:
UDP-glucose + H2O + 2 NAD+ <=> UDP-glucuronate + 2 NADH + 2 H+

Compounds:
* H2O (C00001, H2O)
* NAD+ (C00003, C21H28N7O14P2)
* NADH (C00004, C21H29N7O14P2)
* UDP-glucose (C00029, C15H24N2O17P2)
* H+ (C00080, H)
* UDP-glucuronate (C00167, C15H22N2O18P2)

Substrate-product pairs:
* NAD+ / NADH (RC00001)
* UDP-glucose / UDP-glucuronate (RC00291)

Pathways:
* Pentose and glucuronate interconversions (map00040)
* Ascorbate and aldarate metabolism (map00053)
* Amino sugar and nucleotide sugar metabolism (map00520)
* Biosynthesis of various nucleotide sugars (map00541)
* Metabolic pathways (map01100)
* Microbial metabolism in diverse environments (map01120)
* Biosynthesis of cofactors (map01240)
* Biosynthesis of nucleotide sugars (map01250)

Modules:
* Glucuronate pathway (uronate pathway) (M00014)
* Ascorbate biosynthesis, animals, glucose-1P => ascorbate (M00129)
* Und-P-alpha-L-Ara4N biosynthesis, UDP-Glc => UDP-L-Ara4FN => Und-P-alpha-L-Ara4N (M00761)
* UDP-Xyl/L-Ara biosynthesis, UDP-Glc => UDP-Xyl => UDP-L-Ala (M00997)
* UDP-GlcA/GalA biosynthesis, UDP-Glc => UDP-GlcA => UDP-GalA (M00999)

Enzymes:
* UDP-glucose 6-dehydrogenase (EC 1.1.1.22)

Orthologs:
* UDPglucose 6-dehydrogenase (UGDH, ugd, K00012): human UGDH; Arabidopsis UGD1, AT3G01010, UGD2, UGD3, UDG4; E. coli ugd

Cross-references:
* RHEA: 23599
